Pathway figure: Lipid metabolism in pro-tumor immune responses
Paper: Concerns regarding lipid metabolism, immune regulation, and methodology in a study on esophageal cancer lymph node metastasis. Xu Cui, et al. World J Gastrointest Surg. 2025 Nov 27;17(11). PMC12679017, F2
Candidate Homo sapiens genes, from OCR of the figure and alias matching: CD36, STAT3, FOXP3, FASN, ARG1, MSR1, TGFBR1, CPT1B, ABCG1, MTOR, CXCR2

Caption: Lipid metabolism in pro-tumor immune responses[3]. A: Fatty acids (FAs) taken up via CD36 or FA transport proteins mediate immunosuppression by inducing effector T cell (Teff) exhaustion or stimulating PPAR-β and FA oxidation (FAO) in regulatory T cells (Tregs). FoxP3 regulates FA metabolism in Tregs to exert immunosuppressive effects. Cholesterol induces programmed cell death protein 1 (PD-1) and 2B-4 expression, promoting Teff exhaustion to drive tumor growth. Leptin in the tumor microenvironment (TME) suppresses Teff via the PD-1-STAT3-CPT1B pathway, enhancing FAO and reducing cytotoxicity; B: In macrophages, FAs taken up via transporters or synthesized de novo stimulate CPT1B and FAO, enhancing secretion of immunosuppressive cytokines [e.g., arginase 1 (ARG-1), interleukin (IL)-10] or suppressing pro-inflammatory cytokines (e.g., tumor necrosis factor-α, IL-6, IL-1β). Macrophage colony-stimulating factor (M-CSF) from the TME upregulates FA synthase (FASN) expression. Macrophages with high ABCG1 expression transport cholesterol out, promoting IL-4 secretion and tumor progression; C: MSR1 and TGFBR1 facilitate FA transport and lipid droplet (LD) formation in dendritic cells (DCs), influencing antigen processing, Toll-like receptor stimulation, and DC proliferation; D: CD36 on myeloid-derived suppressor cells (MDSCs) mediates uptake of polyunsaturated FAs, activating STAT3/5 and inducing reactive oxygen species production. M-CSF promotes FASN and FA production in MDSCs, enhancing secretion of immunosuppressive cytokines (e.g., IL-10, ARG-1, inducible nitric oxide synthase); E: FAs suppress natural killer cell cytotoxicity via the mTOR (mechanistic target of rapamycin)-PPAR signaling pathway; F: Neutrophils accumulate LDs due to elevated exogenous FA uptake and downregulated adipose triglyceride lipase by PGE2. LDs in neutrophils are transported to tumor cells to promote proliferation. Oxysterol enhances neutrophil migration by binding to CXCR2. Citation: Yu W, Lei Q, Yang L, Qin G, Liu S, Wang D, Ping Y, Zhang Y. Contradictory roles of lipid metabolism in immune response within the tumor microenvironment. J Hematol Oncol 2021; 14: 187. Copyright ©The Author(s) 2021. Published by Biomed Central (Supplementary material). M-CSF: Macrophage colony-stimulating factor; NK: Natural killer; PD-1: Programmed cell death protein 1; DC: Dendritic cell; MDSC: Myeloid-derived suppressor cell; ROS: Reactive oxygen species
